Organism: Escherichia coli K-12 MG1655
Source: RegulonDB 14.5
Location: 3512634-3519064, reverse strand
Promoter sequences: the transcription start is the capital letter

Genes in order:
1. aroK (b3390): shikimate kinase 1
2. aroB (b3389): 3-dehydroquinate synthase
3. damX (b3388): cell division protein DamX
4. dam (b3387): DNA adenine methyltransferase
5. rpe (b3386): ribulose-phosphate 3-epimerase
6. gph (b3385): phosphoglycolate phosphatase
7. trpS (b3384): tryptophan—tRNA ligase

Transcription units:
- trpS, from promoter trpSp (sigma70), start -59 from trpS, sequence ctacggatataactacggcgaggctatcgatctcagccagcctgatgtaatttatcagtcTataaatgaccttctgcccgc. Unrated evidence, PMID 6171561.
- aroK, aroB, damX, dam, rpe, gph, trpS, from promoter aroKp1 (sigma70), start -316 from aroK, sequence ttacgctgaacgtgtttcatctatttgacgcgcgcaggtatttagcatacaaggagtaccGatttgagagttggtgctctt. Strong evidence, PMID 10572959, 7603433.
- aroK, aroB, damX, dam, rpe, gph, trpS, from promoter aroKp2 (sigma70), start -103 from aroK, sequence cagagggatgggtgatttattcagttgccaaacccgctggagtattgagataattttcagTctgactctcgcaatatctta. Strong evidence, PMID 10572959, 7603433.
- damX, dam, rpe, gph, trpS, from promoter damXp (sigma70), start -294 from damX, sequence cgcggacgtcggaacgtctcgggcagtttagttctgccgaaacgcagcgtattataacccTgctcaagcgggctgggttac. Strong evidence, PMID 10572959, 7603433.
- dam, rpe, gph, trpS, from promoter damp1 (sigma70), start -339 from dam, sequence agaccgcaggtaatgttggttcgttgaaatcggcaccgtccagccattacactctgcagcTgagcagttcctctaactacg. Strong evidence, PMID 10572959, 7603433.
- dam, rpe, gph, trpS, from promoter damp2 (sigma70), start -69 from dam, sequence aggtacaggccgatctgaagtaatcaaggttatctcccgcaatggtttatcgttgcgggaGttgcctgaagcgctggatgc. Strong evidence, PMID 10572959, 7603433.
- rpe, gph, trpS, from promoter rpep, start -94 from rpe, sequence gtgagtggtatcagcgcgcaaaattgcatgtcgtcaaagttcgacgcagtataagcagcaAcggcggcacacgtaaaaagg. Strong evidence, PMID 10572959, 7603433.

Operon: aroKB-damX-dam-rpe-gph-trpS
